Organism: Homo sapiens
Location: Cell membrane; Multi-pass membrane protein (Probable); Multi-pass membrane protein (Probable); Cell junction; synapse; postsynaptic cell membrane
General function: Involved in extracellular ligand-gated ion channel activity
Specific function: Ionotropic receptor with a probable role in the modulation of auditory stimuli. Agonist binding may induce an extensive change in conformation that affects all subunits and leads to opening of an ion-conducting channel across the plasma membrane. The channel is permeable to a range of divalent cations including calcium, the influx of which may activate a potassium current which hyperpolarizes the cell membrane. In the ear, this may lead to a reduction in basilar membrane motion, altering the activity of auditory nerve fibers and reducing the range of dynamic hearing. This may protect against acoustic trauma
Domains: Neur_chan_LBD (PF02931), Neur_chan_memb (PF02932)

Associated metabolites
Calcium; Nicotine (PMID 19560048, 11006350, 20400469, 20081230); Succinylcholine (PMID 16571968); Methadone (PMID 17139284, 17016423); Galantamine (PMID 11129124, 12177686, 12137632, 10971048, 12481195, 20480924); Pentolinium (PMID 17139284, 17016423, 8516349, 7761270); Trimethaphan (PMID 17139284, 17016423, 7963258, 8232788); Chloroprocaine (PMID 17139284, 17016423); Ethanol (PMID 23641218, 19270242)

Gene Ontology
Component: cell part; membrane; postsynaptic membrane; membrane part; intrinsic to membrane; integral to membrane
Function: transmembrane transporter activity; ion channel activity; ligand-gated ion channel activity; extracellular ligand-gated ion channel activity; excitatory extracellular ligand-gated ion channel activity; nicotinic acetylcholine-activated cation-selective channel activity; ion transmembrane transporter activity; substrate-specific transmembrane transporter activity; transporter activity
Process: ion transport; transport; establishment of localization

References
PMID 11752216, PMID 11350119, PMID 15531379

Protein: Neuronal acetylcholine receptor subunit alpha-10 (gene CHRNA10, UniProt Q9GZZ6, HMDBP07431, locus 11p15.5); also called NACHR alpha-10, Nicotinic acetylcholine receptor subunit alpha-10